Organism: Salmonella paratyphi B (strain ATCC BAA-1250 / SPB7)

Sub-pathway: L-tryptophan from chorismate
Step 5 of 5: Tryptophan synthase alpha chain, gene trpA (SPAB_01518), UniProt A9MWR3, EC 4.2.1.20
  (1S,2R)-1-C-(indol-3-yl)glycerol 3-phosphate + L-serine = D-glyceraldehyde 3-phosphate + L-tryptophan + H2O [RHEA:10532]
  Function: The alpha subunit is responsible for the aldol cleavage of indoleglycerol phosphate to indole and glyceraldehyde 3-phosphate.
  Evidence for the pathway: by sequence model
Step 5 of 5: Tryptophan synthase beta chain, gene trpB (SPAB_01519), UniProt A9MWR4, EC 4.2.1.20
  (1S,2R)-1-C-(indol-3-yl)glycerol 3-phosphate + L-serine = D-glyceraldehyde 3-phosphate + L-tryptophan + H2O [RHEA:10532]
  Cofactors: pyridoxal 5'-phosphate
  Function: The beta subunit is responsible for the synthesis of L-tryptophan from indole and L-serine.
  Evidence for the pathway: by sequence model

Pathway: L-tryptophan biosynthesis (amino-acid biosynthesis) in Salmonella paratyphi B (strain ATCC BAA-1250 / SPB7).
